# plcd3a, phospholipase C, delta 3a (Danio rerio)

Lipid-related gene in the LIPID MAPS Proteome Database (LMP012149). Gene ID 569040. UniProt A5D6R3.

Synonyms: zgc:158396
EC Number: 3.1.4.11
Catalytic Activity: 1-phosphatidyl-1D-myo-inositol 4,5- bisphosphate + H(2)O = 1D-myo-inositol 1,4,5-trisphosphate + diacylglycerol.
Cofactor: Name=Ca(2+); Xref=ChEBI:CHEBI:29108; Evidence={ECO:0000250}; Note=Binds 3 Ca(2+) ions per subunit. Two of the Ca(2+) ions are bound to the C2 domain. {ECO:0000250};
Function: Hydrolyzes the phosphatidylinositol 4,5-bisphosphate (PIP2) to generate 2 second messenger molecules diacylglycerol (DAG) and inositol 1,4,5-trisphosphate (IP3). DAG mediates the activation of protein kinase C (PKC), while IP3 releases Ca(2+) from intracellular stores (By similarity). {ECO:0000250}.
Similarity: Contains 1 C2 domain. {ECO:0000255 PROSITE- ProRule:PRU00041}.
Similarity: Contains 1 PH domain. {ECO:0000255 PROSITE- ProRule:PRU00145}.
Similarity: Contains 1 PI-PLC X-box domain. {ECO:0000255 PROSITE- ProRule:PRU00270}.
Similarity: Contains 1 PI-PLC Y-box domain. {ECO:0000255 PROSITE- ProRule:PRU00271}.
Similarity: Contains 3 EF-hand domains. {ECO:0000255 PROSITE- ProRule:PRU00448}.
Subcellular Location: Membrane {ECO:0000250}; Peripheral membrane protein {ECO:0000250}. Cytoplasm {ECO:0000250}.
KEGG pathways: Calcium signaling pathway; Inositol phosphate metabolism
Reactome pathways: Synthesis of IP3 and IP4 in the cytosol
GO function: calcium ion binding (IEA); phosphatidylinositol phospholipase C activity (IEA); signal transducer activity (IEA)
GO process: angiogenesis (IEA); intracellular signal transduction (IEA); lipid catabolic process (IEA); regulation of cell proliferation (IEA)
GO component: cytoplasm (IEA); membrane (IEA)
Domains: 1-phosphatidylinositol 4,5-bisphosphate phosphodiesterase delta-3; C2 domain; EF-Hand 1, calcium-binding site; EF-hand domain; EF-hand domain pair; PLC-like phosphodiesterase, TIM beta/alpha-barrel domain; Phosphoinositide phospholipase C family; Phospholipase C, phosphatidylinositol-specific , X domain; Phospholipase C, phosphatidylinositol-specific, Y domain; Phospholipase C, phosphoinositol-specific, EF-hand-like; Pleckstrin homology domain; Pleckstrin homology-like domain